Pathway: 7,8-dihydroneopterin triphosphate biosynthesis
Organism: Syntrophus aciditrophicus (strain SB)

Class: Cofactor biosynthesis

Sub-pathway: 7,8-dihydroneopterin triphosphate from GTP
Step 1 of 1: GTP cyclohydrolase FolE2, gene folE2 (SYNAS_19170), UniProt Q2LUP0, EC 3.5.4.16
  GTP + H2O = 7,8-dihydroneopterin 3'-triphosphate + formate + H(+) [RHEA:17473]
  Function: Converts GTP to 7,8-dihydroneopterin triphosphate.
  Evidence for the pathway: by sequence model
